PFAS: pathway-derived functional interactions
Reactome functional interaction network. Organism: Homo sapiens.

- PFAS is acted on by [expression control] MYC.